Relations of Homo sapiens TBC1D23 in Comparative Toxicogenomics Database, through Pathway Commons
Gene-to-gene relations here were derived automatically, often by joining two papers through a shared chemical. They need not mean that one gene acts on the other.

TBC1D23 has its state changed by AQP7 [PMID 11972053, 32406909]; AQP9 [PMID 11972053, 19341753, 32406909]; AS3MT [PMID 28537708, 32406909]; CTSL [PMID 23968587, 32406909]; GSTO1 [PMID 16930657, 32406909]; PNP [PMID 12928150, 19248796, 32406909]; SLCO1B1 [PMID 16479312, 32406909].
TBC1D23 is affected by CGP 52608 [PMID 28238834]; FR900359 [PMID 37730182]; Resveratrol [PMID 23557933]; acrolein [PMID 32699268, 32845096]; alpha-pinene [PMID 32699268]; arsenite(3-) [PMID 32406909]; atrazine [PMID 22378314]; benzo[a]pyrene [PMID 27901495]; bisphenol A [PMID 31601247]; caffeine [PMID 35688186]; coumarin [PMID 35688186]; dicrotophos [PMID 28302478]; doxorubicin [PMID 29803840]; fulvestrant [PMID 31601247]; ivermectin [PMID 32959892]; methyl methanesulfonate [PMID 23649840]; ozone [PMID 32699268, 32845096]; sodium arsenite [PMID 21925251]; sunitinib [PMID 31533062]; trichostatin A [PMID 24935251]; tunicamycin [PMID 22378314, 29453283]; valproic acid [PMID 25979313]; volatile organic compound [PMID 32699268].
TBC1D23 is in a complex with G3BP1; RORA.